Organism: Homo sapiens
Source: TopDB, membrane

Members (264):
1. AADAC, ABCD4, ABCG1, ABHD12, ABO, ACER3, AGPAT3, ALOX5AP, AMFR, APH1A, ARSL, ASPH, ATF6, ATL1, ATP13A1, ATP2A2, ATP2C1, ATP6AP1, ATP6AP2, ATP7A, ATP7B, B4GALT1, B4GALT7, BCAP29, BCAP31, BET1, BPNT2, BSCL2, CABP7, CALN1, CAMLG, CANT1, CANX, CDH1, CDS2, CEPT1, CERS2, CERS4, CERS5, CERS6, CHST2, CKAP4, CLPTM1L, CNIH2, CREB3L3, CYB5A, CYB5R3, CYBC1, CYP19A1, CYP1A1
2. CYP1A2, CYP1B1, CYP2A13, CYP2A6, CYP2C8, CYP2D6, CYP2E1, CYP2R1, CYP3A4, CYP3A5, CYP3A7, CYP46A1, CYP51A1, CYP7A1, DAD1, DDOST, DERL1, DERL2, DERL3, DGAT1, DHCR24, DIPK1A, DIPK1B, DMPK, DNAJB12, DNAJC1, DOLK, DPAGT1, DPM3, DSE, EBP, EIF2AK3, ELOVL4, ELOVL7, EMC1, EMC3, EMC6, ERAP2, ERGIC1, ERGIC2, ERLIN1, ERLIN2, ERMP1, ERN1, ESYT1, EXTL3, FDFT1, FICD, FURIN, FUT7
3. FUT8, FUT9, FZD8, G6PC1, G6PC2, G6PC3, GALNT2, GET1, GGCX, GOLM1, GPAA1, GRAMD1C, HERPUD1, HHAT, HMGCR, HMOX1, HSD11B1, ICMT, IKBIP, IL15RA, INSIG1, INSIG2, IRAG2, ITPR1, ITPR3, JAGN1, KDSR, KTN1, LMAN1, LMAN2L, LMBRD1, LMF1, LMF2, MAN1B1, MBOAT7, MGST2, MIA3, MLANA, MLEC, MMGT1, MOGS, MOSPD2, MYRF, NCLN, NDST1, NOX4, ORMDL3, OSBPL8, PARP16, PEMT
4. PGAP1, PIEZO1, PIGA, PIGK, PIGM, PIGS, PIGT, PIGU, PIGV, PLD3, PLN, PMEL, POMT1, POR, PORCN, PSEN2, PSENEN, PTDSS1, PTDSS2, PTGFRN, PTGIS, PTPN1, PTPN5, RETREG1, RETREG2, RHBDD1, RHBDF1, RHBDF2, RIC3, RNF13, RTN3, RTN4, RYR1, RYR2, RYR3, SAMD8, SARAF, SCAP, SCD, SEC11C, SEC22B, SEC61A1, SEC62, SEL1L, SELENOS, SERINC1, SGPL1, SLC18A1, SLC35A2, SLC9A7
5. SLN, SOAT1, SOAT2, SORT1, SPCS1, SPCS2, SPPL2C, SPPL3, SPTLC1, SPTSSA, SRD5A2, SREBF1, SREBF2, SRPRB, SSR1, SSR2, SSR3, SSR4, ST3GAL1, ST3GAL2, ST6GAL1, STIM2, STING1, STRIT1, STX17, SYNE1, SYVN1, TAP1, TAP2, TAPBP, TECR, TEX264, TLR3, TLR7, TLR9, TMBIM6, TMED10, TMED4, TMED9, TMEM147, TMEM165, TMEM259, TMEM38A, TMX3, TUSC3, TXNDC11, UBE2J2, UGT1A1, UGT1A3, UGT1A4
6. UGT1A8, UGT1A9, UGT2B15, UGT2B4, UGT2B7, UNC93B1, USP19, UXS1, VAPA, VAPB, VKORC1, ZDHHC9, ZMPSTE24, ZNRF4

Category: Cysternal space